Transport systems of one family in the Transporter Classification Database (Putative transport proteins).

Uncharacterized protein of 453 aas and 9 TMSs.
Example: UP of Entamoeba histolytica
Protein: C4M0T8 - Hypothetical membrane-spanning protein - Entamoeba histolytica - 9 TMS

Uncharacterized protein of 397 aas and 9 TMSs in a 3 + 2 + 2 + 2 arrangement.
Example: UP of Trachipleistophora hominis
Protein: ELQ76264 - ELQ76264.1 putative transporter - Trachipleistophora hominis - 9 TMS

Uncharacteerized protein of 5 putative TMSs in a 1 + 2 + 2 arrangement; may be a fragment.
Example: UP of Tetrabaena socialis
Protein: PNH11543.1 - Protein TAPT1 - Tetrabaena socialis - 3 TMS

Uncharacterized protein of 705 aas and 10 possible TMSs in a 2 + 2 + 2 + 2 + 2 arrangement.
Example: UP of Gregarina niphandrodes
Protein: XP_011134039.1 - putative eukaryotic membrane protein - Gregarina niphandrodes - 5 TMS

Transmembrane anterior posterior transformation protein 1, TAPT1 homolog of 377 aas and 7 TMSs in a 1 + 2 + 2 + 2 arrangement.
Example: TAPT1 of Sinocyclocheilus grahami
Protein: XP_016149115.1 - PREDICTED: transmembrane anterior posterior transformation protein 1 homolog - Sinocyclocheilus grahami - 6 TMS

Uncharacterized protein of 1203 aas and 14 putative TMSs in 7 possible pairs of 2 TMSs.
Example: UP of Plasmodium vivax
Protein: KMZ80913.1 - hypothetical protein PVIIG_02131 - Plasmodium vivax India VII - 8 TMS

Uncharacterized eukaryotic membrane protein; cytomegalovirus gH-receptor family protein of 921 aas and8 - 10 TMSs in pairs of TMSs.
Example: UP of Tetrahymena thermophila
Protein: XP_012651217.1 - eukaryotic membrane protein, cytomegalovirus gH-receptor family protein - Tetrahymena thermophila SB210 - 8 TMS

Uncharacterized protein of 525 aas and 5 probable TMSs.
Example: UP of Babesia ovata
Protein: GBE61450.1 - hypothetical protein BOVATA_029430 - Babesia ovata

Name of this entry: The Eukaryotic 9 TMS DUF747 (DUF747) Family (TC 9.B.314).